# The Interferon/Interleukin Receptor (IIR) Family (TC 8.A.132)

Transporter Classification Database family. Class 8: Accessory Factors Involved in Transport; subclass 8.A: Auxiliary transport proteins.

The Interferon/Interleukin Receptor (IIR) Family Interferon and interleukin receptors are thought to have evolved from a common ancestor in the early jawed vertebrates (Secombes and Zou 2017). The Supressor of Lurcher 1, SOL1 (TC# 8.A.132.1.1), of 557 aas and 2 TMSs, one N-terminal and one C-terminal, is a homolog of these receptors. SOL1 proteins regulate ionotropic glutamate receptor desensitization (Walker et al. 2006). SOL1 is an accessory protein requlred for glutamate-gated currents by Glr-1 (Zheng et al. 2004). This protein has an internal duplication and belongs to the FN3 superfamily.